MNXR144684: Lysophospholipase L (acyl-glycerophosphocholinel)

Reaction: 36 hexadecanoate + 100 sn-glycerol 3-phosphocholine + 2 tetradecanoate + 50 octadecenoate + 5 tetradecenoic acid + 7 hexadecenoate = 100 Acyl-glycerophosphocholine + 100 H2O
Not balanced or not checked.
Compounds:
- hexadecanoate (MNXM108; chebi:7896), C16H31O2, charge -1, SMILES CCCCCCCCCCCCCCCC(=O)[O-]
- sn-glycerol 3-phosphocholine (MNXM1369256; chebi:16870), C8H20NO6P, charge 0, SMILES C[N+](C)(C)CCOP(=O)([O-])OC[C@H](O)CO
- tetradecanoate (MNXM314; chebi:30807), C14H27O2, charge -1, SMILES CCCCCCCCCCCCCC(=O)[O-]
- octadecenoate (MNXM65309; chebi:78049), CO2*, charge -1, SMILES [*]C(=O)[O-]
- tetradecenoic acid (MNXM83847; chebi:36004), CHO2*, charge 0, SMILES [*]C(=O)O
- hexadecenoate (MNXM900; seedM:cpd15237)
- Acyl-glycerophosphocholine (MNXM91473; biggM:agpc_EC)
- H2O (WATER; mnx:WATER), H2O, charge 0, SMILES [H]O[H]

The same reaction in each source database:
- ModelSEED rxn10084 (Lysophospholipase L (acyl-glycerophosphocholinel); LPLIPA3): H2O + acyl-glycerophosphocholine = H+ + 0.36 Palmitate + Glycerophosphocholine + 0.02 Myristic acid + 0.07 hexadecenoate + 0.5 octadecenoate + 0.05 tetradecenoate
